A drug group

## Class
- Neuropsychiatric agent
- DG02030  Anesthetics
- DG02027  General anesthetics
- DG02026  Opioid anesthetics
- DG02027  General anesthetics
- DG02026  Opioid anesthetics
- DG01564  Opioid receptor agonist
- DG01563  mu-Opioid receptor agonist
- Analgesic
- DG01984  Opioid analgesics
- Metabolizing enzyme substrate
- DG02913  CYP3A4 substrate

The drug group described above: Fentanyl
KEGG drug group DG00791

## Members
- D00320  Fentanyl (JAN/USP/INN)  <JP/US>
- D01399  Fentanyl citrate (JP18/USP)  <JP/US>
- D10811  Fentanyl hydrochloride (JAN)

## Comment
- ATC code: N01AH01 N02AB03
